Automatic matches of the figure's words to Homo sapiens gene names (unchecked): CYP27B1, CYP2R1, CYP24A1, GC, VDR, RXRA, IL12B, IL12RB1, IL4R, IL10, SPP1, ADRB2

Caption: Pathway diagram of genes tested for association.
Paper: Asthma families show transmission disequilibrium of gene variants in the vitamin D metabolism and signalling pathway. Matthias Wjst, et al. Respir Res. 2006;7(1):60-60. PMC1508148, F1
Pathway figure: Pathway diagram of genes tested for association
